Calcitriol (part 2 of 9)
Homo sapiens, Comparative Toxicogenomics Database, MeSH D002117

- Calcitriol inhibits the reaction [[sodium arsenite results in increased abundance of Arsenic] which results in increased phosphorylation of AKT1 protein] (PMID 36504884)
- [Calcitriol co-treated with Curcumin] promotes the reaction [Paclitaxel results in decreased expression of ALDH1A1 mRNA] (PMID 31628941)
- [Calcitriol co-treated with Paclitaxel] promotes the reaction [Curcumin results in decreased expression of ALDH1A1 mRNA] (PMID 31628941)
- [Curcumin co-treated with Calcitriol] inhibits the reaction [Paclitaxel results in decreased expression of ALDH1A1 protein] (PMID 31628941)
- [Curcumin co-treated with Paclitaxel] promotes the reaction [Calcitriol results in decreased expression of ALDH1A1 mRNA] (PMID 31628941)
- Paclitaxel promotes the reaction [Calcitriol results in decreased expression of ALDH1A1 mRNA] (PMID 31628941)
- [Testosterone co-treated with Calcitriol] results in increased expression of ALDH1A3 mRNA (PMID 21592394)
- [Testosterone co-treated with Calcitriol] results in increased expression of ALDH4A1 mRNA (PMID 21592394)
- [Testosterone co-treated with Calcitriol] results in decreased expression of ALG10B mRNA (PMID 21592394)
- [Testosterone co-treated with Calcitriol] results in decreased expression of ALKBH2 mRNA (PMID 21592394)
- [Testosterone co-treated with Calcitriol] results in increased expression of ALOX15B mRNA (PMID 21592394)
- Benzo(a)pyrene promotes the reaction [Calcitriol results in increased expression of ALOX5 mRNA] (PMID 19244278)
- [Testosterone co-treated with Calcitriol] results in increased expression of ALPK2 mRNA (PMID 21592394)
- [Testosterone co-treated with Calcitriol] results in increased expression of ALPK3 mRNA (PMID 21592394)
- [Testosterone co-treated with Calcitriol] results in increased expression of ALS2CL mRNA (PMID 21592394)
- [Testosterone co-treated with Calcitriol] results in increased expression of AMACR mRNA (PMID 21592394)
- [Testosterone co-treated with Calcitriol] results in increased expression of ANGPT2 mRNA (PMID 21592394)
- [Testosterone co-treated with Calcitriol] results in increased expression of ANK1 mRNA (PMID 21592394)
- [Testosterone co-treated with Calcitriol] results in increased expression of ANKH mRNA (PMID 21592394)
- [Testosterone co-treated with Calcitriol] results in increased expression of ANKRD22 mRNA (PMID 21592394)
- [Testosterone co-treated with Calcitriol] results in increased expression of ANKRD37 mRNA (PMID 21592394)
- [Testosterone co-treated with Calcitriol] results in decreased expression of ANLN mRNA (PMID 21592394)
- [Testosterone co-treated with Calcitriol] results in increased expression of ANO10 mRNA (PMID 21592394)
- [Testosterone co-treated with Calcitriol] results in decreased expression of ANP32E mRNA (PMID 21592394)
- [Testosterone co-treated with Calcitriol] results in decreased expression of ANTXR1 mRNA (PMID 21592394)
- [Testosterone co-treated with Calcitriol] results in increased expression of ANXA2 mRNA (PMID 21592394)
- [Testosterone co-treated with Calcitriol] results in increased expression of ANXA3 mRNA (PMID 21592394)
- Calcitriol inhibits the reaction [bisphenol A results in increased expression of APAF1 mRNA] (PMID 38421590)
- Calcitriol inhibits the reaction [bisphenol A results in increased expression of APAF1 protein] (PMID 38421590)
- [Testosterone co-treated with Calcitriol] results in increased expression of APH1B mRNA (PMID 21592394)
- [Testosterone co-treated with Calcitriol] results in decreased expression of APOBEC3B mRNA (PMID 21592394)
- [Testosterone co-treated with Calcitriol] results in increased expression of APOF mRNA (PMID 21592394)
- [Testosterone co-treated with Calcitriol] results in increased expression of APOL1 mRNA (PMID 21592394)
- [Testosterone co-treated with Calcitriol] results in increased expression of APPBP2 mRNA (PMID 21592394)
- bicalutamide inhibits the reaction [Calcitriol results in increased expression of APRIN] (PMID 15754350)
- Calcitriol promotes the reaction [[sodium arsenite results in increased abundance of Arsenic] which results in decreased expression of AQP10 mRNA] (PMID 36504884)
- Calcitriol inhibits the reaction [[sodium arsenite results in increased abundance of Arsenic] which results in increased expression of AQP7 mRNA] (PMID 36504884)
- Calcitriol inhibits the reaction [[sodium arsenite results in increased abundance of Arsenic] which results in increased expression of AQP9 mRNA] (PMID 36504884)
- AR protein affects the reaction [Calcitriol results in decreased expression of FOLH1 protein] (PMID 18247401)
- [Calcitriol co-treated with Testosterone] results in increased expression of AR mRNA (PMID 21592394)
- [Calcitriol co-treated with Testosterone] results in increased expression of AR protein (PMID 21592394)
- [Testosterone co-treated with Calcitriol] results in increased expression of ARAP2 mRNA (PMID 21592394)
- Isotretinoin inhibits the reaction [Calcitriol results in increased expression of AREG mRNA] (PMID 11237771)
- [Testosterone co-treated with Calcitriol] results in increased expression of ARG1 mRNA (PMID 21592394)
- [Testosterone co-treated with Calcitriol] results in decreased expression of ARHGAP11A mRNA (PMID 21592394)
- [Testosterone co-treated with Calcitriol] results in decreased expression of ARHGAP11B mRNA (PMID 21592394)
- [Testosterone co-treated with Calcitriol] results in decreased expression of ARHGAP19 mRNA (PMID 21592394)
- [Testosterone co-treated with Calcitriol] results in increased expression of ARHGEF18 mRNA (PMID 21592394)
- [Testosterone co-treated with Calcitriol] results in increased expression of ARHGEF37 mRNA (PMID 21592394)
- [Testosterone co-treated with Calcitriol] results in decreased expression of ARHGEF39 mRNA (PMID 21592394)
- [Testosterone co-treated with Calcitriol] results in decreased expression of ARL6IP6 mRNA (PMID 21592394)
- [Testosterone co-treated with Calcitriol] results in increased expression of ARMC7 mRNA (PMID 21592394)
- [Testosterone co-treated with Calcitriol] results in increased expression of ARPC1B mRNA (PMID 21592394)
- [Testosterone co-treated with Calcitriol] results in increased expression of ARRDC3 mRNA (PMID 21592394)
- [Testosterone co-treated with Calcitriol] results in increased expression of ARSA mRNA (PMID 21592394)
- [Testosterone co-treated with Calcitriol] results in decreased expression of ASF1B mRNA (PMID 21592394)
- [Testosterone co-treated with Calcitriol] results in decreased expression of ASNSD1 mRNA (PMID 21592394)
- [Testosterone co-treated with Calcitriol] results in decreased expression of ASPH mRNA (PMID 21592394)
- [Testosterone co-treated with Calcitriol] results in decreased expression of ASPM mRNA (PMID 21592394)
- [Testosterone co-treated with Calcitriol] results in increased expression of ASRGL1 mRNA (PMID 21592394)
- [Testosterone co-treated with Calcitriol] results in decreased expression of ATAD5 mRNA (PMID 21592394)
- [Testosterone co-treated with Calcitriol] results in increased expression of ATF3 mRNA (PMID 21592394)
- [salinomycin co-treated with Calcitriol] results in increased expression of ATF6 mRNA (PMID 35914560)
- 2-(2-amino-3-methoxyphenyl)-4H-1-benzopyran-4-one inhibits the reaction [Calcitriol results in increased activity of ATG5 mRNA] (PMID 19748465)
- ATG5 results in increased susceptibility to Calcitriol (PMID 19748465)
- CAMP mutant form inhibits the reaction [Calcitriol results in increased expression of ATG5 mRNA] (PMID 19748465)
- [CAMP results in increased activity of CEBPB] affects the reaction [Calcitriol results in increased expression of ATG5 mRNA] (PMID 19748465)
- [CAMP results in increased activity of MAPK14] affects the reaction [Calcitriol results in increased expression of ATG5 mRNA] (PMID 19748465)
- [CAMP results in increased activity of MAPK1] affects the reaction [Calcitriol results in increased expression of ATG5 mRNA] (PMID 19748465)
- [CAMP results in increased activity of MAPK3] affects the reaction [Calcitriol results in increased expression of ATG5 mRNA] (PMID 19748465)
- CEBPB mutant form inhibits the reaction [Calcitriol results in increased expression of ATG5 mRNA] (PMID 19748465)
- SB 203580 inhibits the reaction [Calcitriol results in increased activity of ATG5 mRNA] (PMID 19748465)
- [Testosterone co-treated with Calcitriol] results in increased expression of ATOSB mRNA (PMID 21592394)
- [Testosterone co-treated with Calcitriol] results in increased expression of ATP1A2 mRNA (PMID 21592394)
- [Testosterone co-treated with Calcitriol] results in decreased expression of ATP1B1 mRNA (PMID 21592394)
- [Testosterone co-treated with Calcitriol] results in decreased expression of ATP23 mRNA (PMID 21592394)
- [Testosterone co-treated with Calcitriol] results in increased expression of ATP2B1 mRNA (PMID 21592394)
- [Testosterone co-treated with Calcitriol] results in increased expression of ATP8A1 mRNA (PMID 21592394)
- [Testosterone co-treated with Calcitriol] results in decreased expression of ATXN7L2 mRNA (PMID 21592394)
- [Testosterone co-treated with Calcitriol] results in decreased expression of AUNIP mRNA (PMID 21592394)
- [Testosterone co-treated with Calcitriol] results in decreased expression of AURKA mRNA (PMID 21592394)
- [Testosterone co-treated with Calcitriol] results in decreased expression of AURKB mRNA (PMID 21592394)
- [Testosterone co-treated with Calcitriol] results in increased expression of B3GALT4 mRNA (PMID 21592394)
- [Testosterone co-treated with Calcitriol] results in increased expression of B3GNT2 mRNA (PMID 21592394)
- [Testosterone co-treated with Calcitriol] results in decreased expression of BARD1 mRNA (PMID 21592394)
- [Arsenic Trioxide co-treated with Calcitriol] results in increased expression of BAX mRNA (PMID 34025784)
- [Arsenic Trioxide co-treated with Calcitriol] results in increased expression of BAX protein (PMID 34025784)
- [Calcitriol co-treated with Genistein] results in increased expression of BAX mRNA (PMID 15955619)
- Calcitriol inhibits the reaction [bisphenol A results in increased expression of BAX mRNA] (PMID 38421590)
- Calcitriol inhibits the reaction [bisphenol A results in increased expression of BAX protein] (PMID 38421590)
- Curcumin promotes the reaction [Paclitaxel promotes the reaction [Calcitriol results in increased expression of BAX protein]] (PMID 31628941)
- Paclitaxel promotes the reaction [Calcitriol results in increased expression of BAX protein] (PMID 31628941)
- [Testosterone co-treated with Calcitriol] results in decreased expression of BAX mRNA (PMID 21592394)
- [salinomycin co-treated with Calcitriol] results in increased expression of BBC3 mRNA (PMID 35914560)
- [Testosterone co-treated with Calcitriol] results in increased expression of BCAP29 mRNA (PMID 21592394)
- [Testosterone co-treated with Calcitriol] results in increased expression of BCAS1 mRNA (PMID 21592394)
- [Testosterone co-treated with Calcitriol] results in decreased expression of BCHE mRNA (PMID 21592394)
- [Testosterone co-treated with Calcitriol] results in increased expression of BCL10 mRNA (PMID 21592394)
- [Arsenic Trioxide co-treated with Calcitriol] results in decreased expression of BCL2 mRNA (PMID 34025784)
- [Arsenic Trioxide co-treated with Calcitriol] results in decreased expression of BCL2 protein (PMID 34025784)
- [Calcitriol co-treated with Genistein] results in decreased expression of BCL2 mRNA (PMID 15955619)
- [Calcitriol co-treated with Tretinoin] results in decreased expression of BCL2 protein (PMID 10713328)
- Calcitriol promotes the reaction [Paclitaxel results in decreased expression of BCL2 protein] (PMID 31628941)
- [Curcumin co-treated with Calcitriol] promotes the reaction [Paclitaxel results in decreased expression of BCL2 protein] (PMID 31628941)
- Curcumin promotes the reaction [Calcitriol promotes the reaction [Paclitaxel results in decreased expression of BCL2 protein]] (PMID 31628941)
- [Testosterone co-treated with Calcitriol] results in decreased expression of BCL2 mRNA (PMID 21592394)
- [Testosterone co-treated with Calcitriol] results in decreased expression of BCL2L12 mRNA (PMID 21592394)
- [Testosterone co-treated with Calcitriol] results in increased expression of BDKRB1 mRNA (PMID 21592394)
- 2-(2-amino-3-methoxyphenyl)-4H-1-benzopyran-4-one inhibits the reaction [Calcitriol results in increased activity of BECN1 mRNA] (PMID 19748465)
- BECN1 results in increased susceptibility to Calcitriol (PMID 19748465)
- CAMP mutant form inhibits the reaction [Calcitriol results in increased expression of BECN1 mRNA] (PMID 19748465)
- [CAMP results in increased activity of CEBPB] affects the reaction [Calcitriol results in increased expression of BECN1 mRNA] (PMID 19748465)
- [CAMP results in increased activity of MAPK14] affects the reaction [Calcitriol results in increased expression of BECN1 mRNA] (PMID 19748465)
- [CAMP results in increased activity of MAPK1] affects the reaction [Calcitriol results in increased expression of BECN1 mRNA] (PMID 19748465)
- [CAMP results in increased activity of MAPK3] affects the reaction [Calcitriol results in increased expression of BECN1 mRNA] (PMID 19748465)
- CEBPB mutant form inhibits the reaction [Calcitriol results in increased expression of BECN1 mRNA] (PMID 19748465)
- SB 203580 inhibits the reaction [Calcitriol results in increased activity of BECN1 mRNA] (PMID 19748465)
- Alitretinoin promotes the reaction [Calcitriol results in increased expression of BGLAP mRNA] (PMID 12898515)
- Alitretinoin promotes the reaction [Calcitriol results in increased secretion of BGLAP protein] (PMID 12898515)
- [Calcitriol co-treated with Alitretinoin] results in increased expression of BGLAP mRNA (PMID 12898515)
- [Calcitriol co-treated with Alitretinoin] results in increased secretion of BGLAP protein (PMID 12898515)
- [Calcitriol co-treated with Resveratrol] results in increased expression of BGLAP mRNA (PMID 16267019)
- Calcitriol promotes the reaction [VDR protein binds to BGLAP enhancer] (PMID 17293108)
- FST protein promotes the reaction [Calcitriol results in increased expression of BGLAP mRNA] (PMID 23589129)
- INHBA protein inhibits the reaction [Calcitriol results in increased expression of BGLAP mRNA] (PMID 23589129)
- perfluorooctanoic acid inhibits the reaction [Calcitriol results in increased expression of BGLAP mRNA] (PMID 33033332)
- [Testosterone co-treated with Calcitriol] results in increased expression of BICDL1 mRNA (PMID 21592394)
- [Testosterone co-treated with Calcitriol] results in increased expression of BIRC3 mRNA (PMID 21592394)
- [Arsenic Trioxide co-treated with Calcitriol] results in decreased expression of BIRC5 mRNA (PMID 34025784)
- [Arsenic Trioxide co-treated with Calcitriol] results in decreased expression of BIRC5 protein (PMID 34025784)
- Calcitriol promotes the reaction [Testosterone results in increased expression of BIRC5 mRNA] (PMID 21592394)
- [Testosterone co-treated with Calcitriol] results in decreased expression of BIRC5 mRNA (PMID 21592394)
- Testosterone promotes the reaction [Calcitriol results in increased expression of BIRC5 mRNA] (PMID 21592394)
- [Testosterone co-treated with Calcitriol] results in decreased expression of BLM mRNA (PMID 21592394)
- Calcitriol promotes the reaction [BMP2 protein results in increased expression of SOST mRNA] (PMID 15268896)
- Calcitriol promotes the reaction [BMP4 protein results in increased expression of SOST mRNA] (PMID 15268896)
- Calcitriol promotes the reaction [BMP6 protein results in increased expression of SOST mRNA] (PMID 15268896)
- [Testosterone co-treated with Calcitriol] results in increased expression of BMPR1B mRNA (PMID 21592394)
- Calcitriol promotes the reaction [Testosterone results in decreased expression of BRCA1 mRNA] (PMID 21592394)
- [Testosterone co-treated with Calcitriol] results in decreased expression of BRCA1 mRNA (PMID 21592394)
- Testosterone promotes the reaction [Calcitriol results in decreased expression of BRCA1 mRNA] (PMID 21592394)
- [Testosterone co-treated with Calcitriol] results in decreased expression of BRCA2 mRNA (PMID 21592394)
- [Testosterone co-treated with Calcitriol] results in decreased expression of BRIP1 mRNA (PMID 21592394)
- [Testosterone co-treated with Calcitriol] results in decreased expression of BRIX1 mRNA (PMID 21592394)
- [Testosterone co-treated with Calcitriol] results in decreased expression of BTG2 mRNA (PMID 21592394)
- [Testosterone co-treated with Calcitriol] results in decreased expression of BUB1 mRNA (PMID 21592394)
- [Testosterone co-treated with Calcitriol] results in decreased expression of BUB1B mRNA (PMID 21592394)
- [Testosterone co-treated with Calcitriol] results in decreased expression of C18ORF54 mRNA (PMID 21592394)
- [Testosterone co-treated with Calcitriol] results in increased expression of C1ORF21 mRNA (PMID 21592394)
- [Testosterone co-treated with Calcitriol] results in decreased expression of C21ORF58 mRNA (PMID 21592394)
- [Testosterone co-treated with Calcitriol] results in decreased expression of C4ORF46 mRNA (PMID 21592394)
- [Testosterone co-treated with Calcitriol] results in decreased expression of C5ORF34 mRNA (PMID 21592394)
- [Testosterone co-treated with Calcitriol] results in decreased expression of C9ORF40 mRNA (PMID 21592394)
- [Testosterone co-treated with Calcitriol] results in decreased expression of CAB39L mRNA (PMID 21592394)
- [Testosterone co-treated with Calcitriol] results in increased expression of CACNG4 mRNA (PMID 21592394)
- [Testosterone co-treated with Calcitriol] results in increased expression of CADPS2 mRNA (PMID 21592394)
- ZK159222 inhibits the reaction [Calcitriol results in increased expression of CALB1 mRNA] (PMID 15922086)
- ZK159222 inhibits the reaction [Calcitriol results in increased expression of CALB1 protein] (PMID 15922086)
- [Testosterone co-treated with Calcitriol] results in increased expression of CAMK1D mRNA (PMID 21592394)
- CAMKK2 mutant form inhibits the reaction [Calcitriol affects the localization of CAMP protein] (PMID 19748465)
- 1,2-bis(2-aminophenoxy)ethane N,N,N',N'-tetraacetic acid acetoxymethyl ester inhibits the reaction [Calcitriol affects the localization of CAMP protein] (PMID 19748465)
- 2-(4-morpholinyl)-8-phenyl-4H-1-benzopyran-4-one inhibits the reaction [Calcitriol promotes the reaction [Resveratrol results in increased expression of CAMP mRNA]] (PMID 24039193)
- 2-(4-morpholinyl)-8-phenyl-4H-1-benzopyran-4-one inhibits the reaction [Calcitriol results in increased expression of CAMP mRNA] (PMID 24039193)
- 2-(4-morpholinyl)-8-phenyl-4H-1-benzopyran-4-one inhibits the reaction [Resveratrol promotes the reaction [Calcitriol results in increased expression of CAMP mRNA]] (PMID 24039193)
- AZD 6244 promotes the reaction [Calcitriol promotes the reaction [Resveratrol results in increased expression of CAMP mRNA]] (PMID 24039193)
- AZD 6244 promotes the reaction [Resveratrol promotes the reaction [Calcitriol results in increased expression of CAMP mRNA]] (PMID 24039193)
- Calcitriol promotes the reaction [pterostilbene results in increased expression of CAMP mRNA] (PMID 24039193)
- Calcitriol promotes the reaction [pterostilbene results in increased expression of CAMP protein] (PMID 24039193)
- Calcitriol promotes the reaction [Resveratrol results in increased expression of CAMP mRNA] (PMID 24039193)
- Calcitriol promotes the reaction [Resveratrol results in increased expression of CAMP protein] (PMID 24039193)
- Calcitriol promotes the reaction [VDR protein binds to CAMP promoter] (PMID 15985530)
- CAMP mutant form inhibits the reaction [Calcitriol results in increased activity of MAPK14 protein] (PMID 19748465)
- CAMP mutant form inhibits the reaction [Calcitriol results in increased activity of MAPK1 protein] (PMID 19748465)
- CAMP mutant form inhibits the reaction [Calcitriol results in increased activity of MAPK3 protein] (PMID 19748465)
- CAMP mutant form inhibits the reaction [Calcitriol results in increased expression of CEBPB mRNA] (PMID 19748465)
- CAMP results in increased susceptibility to Calcitriol (PMID 19748465)
- dorsomorphin inhibits the reaction [Calcitriol affects the localization of CAMP protein] (PMID 19748465)
- HR protein promotes the reaction [Calcitriol results in increased expression of CAMP mRNA] (PMID 22466564)
- PRKAA1 mutant form inhibits the reaction [Calcitriol affects the localization of CAMP protein] (PMID 19748465)
- pterostilbene promotes the reaction [Calcitriol results in increased expression of CAMP mRNA] (PMID 24039193)
- pterostilbene promotes the reaction [Calcitriol results in increased expression of CAMP protein] (PMID 24039193)
- Resveratrol promotes the reaction [Calcitriol results in increased expression of CAMP mRNA] (PMID 24039193)
- Resveratrol promotes the reaction [Calcitriol results in increased expression of CAMP protein] (PMID 24039193)
- SB 203580 promotes the reaction [Calcitriol promotes the reaction [Resveratrol results in increased expression of CAMP mRNA]] (PMID 24039193)
- SB 203580 promotes the reaction [Resveratrol promotes the reaction [Calcitriol results in increased expression of CAMP mRNA]] (PMID 24039193)
- STO 609 inhibits the reaction [Calcitriol affects the localization of CAMP protein] (PMID 19748465)
- [Testosterone co-treated with Calcitriol] results in increased expression of CAPN12 mRNA (PMID 21592394)
- [Testosterone co-treated with Calcitriol] results in increased expression of CAPN2 mRNA (PMID 21592394)
- [Testosterone co-treated with Calcitriol] results in increased expression of CARD6 mRNA (PMID 21592394)
- [Testosterone co-treated with Calcitriol] results in increased expression of CARMIL1 mRNA (PMID 21592394)
- [Calcitriol co-treated with Tetradecanoylphorbol Acetate co-treated with Lipopolysaccharides] affects the expression of and affects the activity of CASP1 protein (PMID 26091108)
- [Calcitriol co-treated with Tetradecanoylphorbol Acetate co-treated with Lipopolysaccharides co-treated with Nanotubes, Carbon] affects the expression of CASP1 mRNA (PMID 26091108)
- [IL13 protein co-treated with IL4 protein co-treated with Nanotubes, Carbon] inhibits the reaction [[Calcitriol co-treated with Tetradecanoylphorbol Acetate co-treated with Lipopolysaccharides] affects the expression of CASP1 protein] (PMID 26091108)
- [IL13 protein co-treated with IL4 protein] inhibits the reaction [[Calcitriol co-treated with Tetradecanoylphorbol Acetate co-treated with Lipopolysaccharides] affects the expression of CASP1 protein] (PMID 26091108)
- IL13 protein inhibits the reaction [[Calcitriol co-treated with Tetradecanoylphorbol Acetate co-treated with Lipopolysaccharides] affects the expression of CASP1 protein] (PMID 26091108)
- [IL4 protein co-treated with IL13 protein] inhibits the reaction [Nanotubes, Carbon promotes the reaction [[Calcitriol co-treated with Tetradecanoylphorbol Acetate co-treated with Lipopolysaccharides co-treated with Nanotubes, Carbon] affects the expression of CASP1 mRNA]] (PMID 26091108)
- IL4 protein inhibits the reaction [Nanotubes, Carbon promotes the reaction [[Calcitriol co-treated with Tetradecanoylphorbol Acetate co-treated with Lipopolysaccharides co-treated with Nanotubes, Carbon] affects the expression of CASP1 mRNA]] (PMID 26091108)
- JAK1 protein affects the reaction [[Calcitriol co-treated with Tetradecanoylphorbol Acetate co-treated with Lipopolysaccharides] affects the expression of and affects the activity of CASP1 protein] (PMID 26091108)
- Leflunomide inhibits the reaction [[IL13 protein co-treated with IL4 protein] inhibits the reaction [[Calcitriol co-treated with Tetradecanoylphorbol Acetate co-treated with Lipopolysaccharides] affects the expression of and affects the activity of CASP1 protein]] (PMID 26091108)
- Nanotubes, Carbon promotes the reaction [[Calcitriol co-treated with Tetradecanoylphorbol Acetate co-treated with Lipopolysaccharides co-treated with Nanotubes, Carbon] affects the expression of CASP1 mRNA] (PMID 26091108)
- [Calcitriol co-treated with Gemcitabine] results in increased expression of CASP3 protein (PMID 20699664)
- Calcitriol inhibits the reaction [bisphenol A results in increased expression of CASP3 mRNA] (PMID 38421590)
- Calcitriol inhibits the reaction [bisphenol A results in increased expression of CASP3 protein] (PMID 38421590)
- [Calcitriol co-treated with Gemcitabine] results in increased expression of CASP6 protein (PMID 20699664)
- [Calcitriol co-treated with Curcumin] promotes the reaction [Paclitaxel results in increased expression of CASP7 protein] (PMID 31628941)
- Calcitriol inhibits the reaction [Curcumin inhibits the reaction [Paclitaxel results in increased expression of CASP7 protein]] (PMID 31628941)
- Calcitriol inhibits the reaction [Paclitaxel results in increased expression of CASP7 protein] (PMID 31628941)
- Curcumin inhibits the reaction [Calcitriol inhibits the reaction [Paclitaxel results in increased expression of CASP7 protein]] (PMID 31628941)
- [Calcitriol co-treated with Gemcitabine] results in increased expression of CASP8 protein (PMID 20699664)
- [Calcitriol co-treated with Gemcitabine] results in increased expression of CASP9 protein (PMID 20699664)
- [Calcitriol co-treated with Paclitaxel] results in increased expression of CASP9 protein (PMID 31628941)
- Calcitriol inhibits the reaction [bisphenol A results in increased expression of CASP9 mRNA] (PMID 38421590)
- Calcitriol inhibits the reaction [Paclitaxel results in increased expression of CASP9 protein] (PMID 31628941)
- [Curcumin co-treated with Calcitriol] promotes the reaction [Paclitaxel results in increased expression of CASP9 protein] (PMID 31628941)
- Curcumin promotes the reaction [[Calcitriol co-treated with Paclitaxel] results in increased expression of CASP9 protein] (PMID 31628941)
- [Paclitaxel co-treated with Calcitriol] promotes the reaction [Curcumin results in increased expression of CASP9 protein] (PMID 31628941)
- [Paclitaxel co-treated with Curcumin] promotes the reaction [Calcitriol results in increased expression of CASP9 protein] (PMID 31628941)
- [salinomycin co-treated with Calcitriol] results in increased expression of CASP9 mRNA (PMID 35914560)
- [Testosterone co-treated with Calcitriol] results in increased expression of CASTOR1 mRNA (PMID 21592394)
- Calcitriol results in increased localization of [VDR protein co-treated with CAV1 protein] (PMID 20371703)
- [Testosterone co-treated with Calcitriol] results in increased expression of CAVIN1 mRNA (PMID 21592394)
- [Testosterone co-treated with Calcitriol] results in increased expression of CBLL1 mRNA (PMID 21592394)
- [Testosterone co-treated with Calcitriol] results in decreased expression of CBLN2 mRNA (PMID 21592394)
- [Testosterone co-treated with Calcitriol] results in decreased expression of CBX2 mRNA (PMID 21592394)
- [Testosterone co-treated with Calcitriol] results in decreased expression of CCDC138 mRNA (PMID 21592394)
- [Testosterone co-treated with Calcitriol] results in decreased expression of CCDC14 mRNA (PMID 21592394)
- [Testosterone co-treated with Calcitriol] results in decreased expression of CCDC15 mRNA (PMID 21592394)
- [Testosterone co-treated with Calcitriol] results in decreased expression of CCDC18 mRNA (PMID 21592394)
- [Testosterone co-treated with Calcitriol] results in increased expression of CCDC24 mRNA (PMID 21592394)
- [Testosterone co-treated with Calcitriol] results in decreased expression of CCDC34 mRNA (PMID 21592394)
- [Testosterone co-treated with Calcitriol] results in increased expression of CCDC85A mRNA (PMID 21592394)
- [Testosterone co-treated with Calcitriol] results in increased expression of CCL8 mRNA (PMID 21592394)
- Calcitriol promotes the reaction [Testosterone results in increased expression of CCNA2 mRNA] (PMID 21592394)
- [Testosterone co-treated with Calcitriol] results in decreased expression of CCNA2 mRNA (PMID 21592394)
